Automatic matches of the figure's words to Homo sapiens gene names (unchecked): MAPK14, MAPK3, MAPK8, MAPK11, MAPK13, MAPK12, MAPK1, MAPK9, MAPK10, MAK, PIK3CA, PIK3CG, PIK3R3, PIK3R4, PIK3CB, PIK3CD, PIK3R5, PIK3R6, JAK2, JAK1, JAK3, TYK2, ROCK2, ROCK1, AKT2, AKT3, AKT1, STAT5A, STAT5B, PRKAG2, PRKAA1, PRKAA2, PRKAB1, PRKAB2, PRKAG1, PRKAG3, STAT1, STAT3

Caption: Leptin signaling pathways. Six isoforms of the leptin receptor are obtained by alternative splicing and named LepRa–LepRf. All isoforms share identical extracellular binding and transmembrane domain. LepRe is the soluble receptor isoform—a cleavage product of the extracellular domain of the LepRb. Five isoforms—LepRa–LepRd and LepRf—are bound to the cell membrane (depicted as two thick gray lines). Their intracellular domains differ—the number below isoform indicates the number of amino acids in the intracellular domain. LepRb possesses the longest intracellular domain and contains motifs for the complete activation of the JAK2/STAT pathway. After leptin binds the LepRs they oligomerize (here depicted only as dimerization) and activate associated JAK2. The autophosphorylated JAK2 can lead to the activation of PI3K/AKT, ROCK (Rho/ROCK), and AMPK pathway. JAK2 phosphorylates LepRb, the three important tyrosine residues in the cytoplasmic tail (Tyr985/1077/1138). Via phospho-Tyr985 activated at least three MAPK pathways: ERK, JNK, and p38. STAT5 binds to phospho-Tyr1077 and phospho-Tyr1138, while STAT1 and STAT3 bind to phospho-Tyr1138. LepRa also activates JAK2 and MAPK-ERK pathway. Solid arrow—one or more proteins in the pathway. Dashed arrow—more proteins in the pathway. LepR—leptin receptor, JAK2—Janus-activated kinase 2, STAT—signal transducer and activator of transcription, PI3K—phosphatidylinositol 3-kinase, AKT—Protein kinase B, also known as Akt, ROCK—Ras homolog gene family/Rho-associated coiled-coil-forming protein kinase, AMPK—adenosine monophosphate-activated protein kinase, MAPK—mitogen-activated protein kinase, ERK—extracellular signal-regulated kinase, JNK—c-Jun-N-terminal kinase. See text for more details.
Paper: Intervertebral Disc and Adipokine Leptin—Loves Me, Loves Me Not. Goran Curic. Int J Mol Sci. 2021 Jan;22(1):375. PMC7795371, F2
Pathway figure: Leptin signaling pathways
